Class: enzyme

Ligands:
ST074946 (inhibitor, inhibition; pIC50 7.8; human)

Target: SUMO peptidase family member, NEDD8 specific
Family: C48: Ulp1 endopeptidase
Genes: human SENP8; mouse Senp8; rat Senp8